L-alanine degradation I (MetaCyc pathway; reactions matched in BKMS-react)

- alanine racemase (EC 5.1.1.1) [Escherichia coli K-12 alr, dadX; Bacillus subtilis subsp. subtilis str. 168 alr1, alr2]; amino-acid racemase (EC 5.1.1.10) [Escherichia coli K-12 ygeA; Bacillus subtilis subsp. subtilis str. 168 racX]; ornithine racemase (EC 5.1.1.12); aspartate racemase (EC 5.1.1.13); 2-aminohexano-6-lactam racemase (EC 5.1.1.15); serine racemase (EC 5.1.1.18) [Homo sapiens SRR; Mus musculus Srr; Arabidopsis thaliana SR]; 4-hydroxyproline epimerase (EC 5.1.1.8); arginine racemase (EC 5.1.1.9); D-amino-acid transaminase (EC 2.6.1.21) [Arabidopsis thaliana DAAT; Bacillus subtilis subsp. subtilis str. 168 dat]: L-alanine = D-alanine
   note: natural substrates
   ids: KEGG R00401; MetaCyc ALARACECAT-RXN; SABIO-RK 862; BRENDA BR162
-  (EC 1.4.5): electron-transfer quinone + H2O + D-alanine = electron-transfer quinol + ammonium + pyruvate
   note: natural substrates
   ids: MetaCyc DALADEHYDROG-RXN
Gene names in square brackets are Swiss-Prot proteins with that EC number.